(2E)-octenoyl-CoA + H2O = (3R)-hydroxyoctanoyl-CoA
Rhea reaction RHEA:40187

Left side:
- (2E)-octenoyl-CoA [trans-oct-2-enoyl-CoA(4−)]: CHEBI:62242; formula C29H44N7O17P3S, charge -4; SMILES CCCCC/C=C/C(=O)SCCNC(=O)CCNC(=O)[C@H](O)C(C)(C)COP(=O)([O-])OP(=O)([O-])OC[C@H]1O[C@@H](n2cnc3c(N)ncnc32)[C@H](O)[C@@H]1OP(=O)([O-])[O-]
- H2O [water]: CHEBI:15377; formula H2O, charge 0; SMILES O
Right side:
- (3R)-hydroxyoctanoyl-CoA [(R)-3-hydroxyoctanoyl-CoA(4−)]: CHEBI:74279; formula C29H46N7O18P3S, charge -4; SMILES CCCCC[C@@H](O)CC(=O)SCCNC(=O)CCNC(=O)[C@H](O)C(C)(C)COP(=O)([O-])OP(=O)([O-])OC[C@H]1O[C@@H](n2cnc3c(N)ncnc32)[C@H](O)[C@@H]1OP(=O)([O-])[O-]
Reaction SMILES (left to right): CCCCC/C=C/C(=O)SCCNC(=O)CCNC(=O)[C@H](O)C(C)(C)COP(=O)([O-])OP(=O)([O-])OC[C@H]1O[C@@H](N2C=NC3=C2N=CN=C3N)[C@H](O)[C@@H]1OP(=O)([O-])[O-].[H]O[H]>>CCCCC[C@@H](O)CC(=O)SCCNC(=O)CCNC(=O)[C@H](O)C(C)(C)COP(=O)([O-])OP(=O)([O-])OC[C@H]1O[C@@H](N2C=NC3=C2N=CN=C3N)[C@H](O)[C@@H]1OP(=O)([O-])[O-]
Status: approved, chemically balanced.
Gene Ontology function: GO:0018812 3-hydroxyacyl-CoA dehydratase activity
Specific form of: (2E)-octenoyl-CoA + H2O = 3-hydroxyoctanoyl-CoA (RHEA:46348); a medium-chain (3R)-hydroxyacyl-CoA = a medium-chain (2E)-enoyl-CoA + H2O (RHEA:78867)

Enzymes curated in Swiss-Prot (5 proteins, 4 organisms):
- Homo sapiens (Human): HSD17B4, Peroxisomal multifunctional enzyme type 2 (P51659; physiological direction left-to-right; experimental; PMID:9089413)
- Mycobacterium tuberculosis (strain ATCC 25618 / H37Rv): htdY, 3-hydroxyacyl-thioester dehydratase Y (I6YBZ8; experimental; PMID:17240207); htdX, 3-hydroxyacyl-thioester dehydratase X (O53664; experimental; PMID:20511508)
- Mus musculus (Mouse): Hsd17b4, Peroxisomal multifunctional enzyme type 2 (P51660; physiological direction left-to-right; by similarity)
- Rattus norvegicus (Rat): Hsd17b4, Peroxisomal multifunctional enzyme type 2 (P97852; physiological direction left-to-right; by similarity)

Literature: PMID:17240207, PMID:9089413, PMID:20511508
